Reaction: hydrogencarbonate (MNXM1094693) + 2 ATP (MNXM3) + NH4(+) (MNXM729302) + L-ornithine (MNXM741175) = 2 ADP (MNXM40333) + L-citrulline (MNXM732471) + 2 phosphate (MNXM9) + H2O (WATER)
Not balanced or not checked.
Compounds:
- hydrogencarbonate (MNXM1094693; chebi:17544), CHO3, charge -1, SMILES [H]OC(=O)[O-]
- ATP (MNXM3; chebi:30616), C10H12N5O13P3, charge -4, SMILES NC1=NC=NC2=C1N=CN2[C@@H]1O[C@H](COP(=O)([O-])OP(=O)([O-])OP(=O)([O-])[O-])[C@@H](O)[C@H]1O
- NH4(+) (MNXM729302; chebi:28938), H4N, charge 1, SMILES [H][N+]([H])([H])[H]
- L-ornithine (MNXM741175; chebi:46911), C5H13N2O2, charge 1, SMILES [NH3+]CCC[C@H]([NH3+])C(=O)[O-]
- ADP (MNXM40333; chebi:456216), C10H12N5O10P2, charge -3, SMILES NC1=NC=NC2=C1N=CN2[C@@H]1O[C@H](COP(=O)([O-])OP(=O)([O-])[O-])[C@@H](O)[C@H]1O
- L-citrulline (MNXM732471; chebi:57743), C6H13N3O3, charge 0, SMILES NC(=O)NCCC[C@H]([NH3+])C(=O)[O-]
- phosphate (MNXM9; chebi:43474), HO4P, charge -2, SMILES [H]OP(=O)([O-])[O-]
- H2O (WATER; mnx:WATER), H2O, charge 0, SMILES [H]O[H]

The same reaction in each source database:
- SABIO-RK: 2 ATP + NH3 + L-Ornithine + Hydrogencarbonate = 2 ADP + 2 Phosphate + H2O + L-Citrulline

Names: ornithine carbamoyltransferase; carbamoyl-phosphate synthase (ammonia)
EC numbers: 2.1.3.3 (ornithine carbamoyltransferase); 6.3.4.16 (carbamoyl-phosphate synthase (ammonia))
Source identifiers: SABIO-RK 9636
MetaNetX MNXR133864
